# ABCB10
Organism: Homo sapiens
Identifier: Q9NRK6
Protein name: ATP-binding cassette sub-family B member 10, mitochondrial

Regulation collected from pathway and interaction resources:
ESR1 (Estrogen receptor) induces transcription of ABCB10 [HTRI, HTRIdb, DoRothEA confidence D; PMID 20034404]

Intercellular roles and location: intracellular, receptor, transmembrane